Pathway figure: Perturbation of neural Ca2+ homeostasis under ischemic conditions
Paper: Calcium Dysregulation and Homeostasis of Neural Calcium in the Molecular Mechanisms of Neurodegenerative Diseases Provide Multiple Targets for Neuroprotection. Gregor Zündorf, et al. Antioxid Redox Signal. 2011 Apr 1;14(7):1275-1288. PMC3122891, FIG. 3

Caption: Perturbation of neural Ca2+ homeostasis under ischemic conditions. Neuronal and glial cell death is primarily mediated by oxidative stress and excess glutamate. Ca2+ entry through NMDAR mainly triggers the excitotoxic Ca2+ overload. As a result, calpains are activated, which inactivate by cleavage both NCX3 and PMCA. This precludes the capability to remove accumulated Ca2+. High [Ca2+]i induces stimulation of nNOS, which leads to production of ONOO•− and to the feedforward activation of TRPM7 currents. The decrease in [Ca2+] in the extracellular space disinhibits Ca2+-sensing channels, such as KCa3.1, leading to a further membrane depolarization. As a result of high [Ca2+]i, excessive rise of intramitochondrial Ca2+ triggers the opening of the mPTP. Mitochondria also release Ca2+via NCXmito. This induces a depletion of ATP. Under ischemic conditions, the mode of operation of NCXmito is reverted. Then, the NCXmito acts as an influx pathway for Ca2+ into the mitochondrial matrix. ROS induce a high activity response of RyR2 and thus amplify the increase of [Ca2+]i. (For interpretation of the references to color in this figure legend, the reader is referred to the web version of this article at www.liebertonline.com/ars).
